TRAIL-induced non-canonical pro-tumoral signalling via DR5 secondary complex formation
TNF-Related Apoptosis-Inducing Ligand: Non-Apoptotic Signalling. Abderrahmane Guerrache, et al. Cells. 2024 Mar;13(6). PMC10968836, F5

TRAIL-induced non-canonical pro-tumoral signalling via DR5 secondary complex formation. TRAIL agonist receptors, especially DR5, depending on cancer type and stage, can promote tumour growth and metastasis either through complex I or through a soluble secondary complex. Complex II arises from complex I and contains amongst other FADD, caspase-8, RIPK1, TRAF2, TRADD, cIAP, LUBAC, NEMO and IKKs. While complex I is associated with survival and proliferation through p38, JNK and NF-kB activation. Complex II appears in addition able to activate ERK1/2 pathway and Src leading to metastasis in vivo (see text for explanations). DR5 can directly activate signalling proteins involved in metastasis, thanks to its membrane-proximal domain (MPD), represented in orange, which directly recruits a Ca2+-binding protein, the CaM whose recruitment, in the presence of calcium, induce the activation of the proto-oncogene Src and the ubiquitin ligase c-Cbl, leading to PI3K, JUN, STAT3 and Rac1 activation. Activation of Rac1 promotes microtubules and cytoskeleton organization to activate cell migration. Activated CaM, by inducing Src activation can induce the phosphorylation of the caspase-8 on tyrosine 380, see text for details, enabling PI3K activation and subsequent activation of Rac1, leading to cell migration and invasion. Caspase-8 phosphorylation can also inhibit the adhesion complex through interacting with CPN2. This interaction inhibits cell adhesion and allows complex elements activation. Cell migration and invasion can next be induced by activating FAK and additional adhesion complex elements, such as PLCy, Rho, PI3K and Src. FADD, another DISC component has been described for its ability to trigger FAK by inhibiting miR7a expression via unknown mechanisms. This inhibition is linked to the expression of the pro-metastatic cytokines TGFβ and CCL5. Rac1 is also found, as illustrated here to be activated by direct recruitment to DR5 MPD, in a ligand-independent manner, but may also be activated indirectly (See text for additional details). Colours: writing highlights and arrows illustrate TRAIL-induced proliferation and inflammation (in blue), or TRAIL-induced metastasis (in red)

Possible Homo sapiens genes, matched automatically to the figure's text: CPN2, RHO, SRC, RAC1, FADD, TRADD, TRAF2, UNK, ROCK1, PTEN, EGFR, ATF2, STAT3, TGFB2, MTOR, CCL2
